Rabac1 (MGI:MGI:1201692)
GO-CAM causal activity model. Organism: Mus musculus.

Other statements:
- Rabac1 (located in Golgi apparatus) [direct assay: PMID 10964695]
- Rabac1 (located in membrane) [direct assay: PMID 11535589]